4 reactions in ModelSEED biochemistry, ordered through shared intermediates.

1. unnamed reaction (rxn48239): ADP + H+ => ATP + Choline. EC 2.7.1.32
2. ATP:choline phosphotransferase (rxn00751): ATP + Choline <=> ADP + H+ + Phosphocholine. EC 2.7.1.32; dG'0 -4.2 +/- 0.1 kcal/mol (eQuilibrator)
3. CTP:choline-phosphate cytidylyltransferase (rxn01380): CTP + H+ + Phosphocholine <=> PPi + CDPcholine. EC 2.7.7.15; dG'0 1.0 +/- 0.0 kcal/mol (openTECR)
4. unnamed reaction (rxn40648): Alcohol + CDPcholine <=> CMP + H+. EC 2.7.1.M15

These steps belong to the MetaCyc pathway cell-surface glycoconjugate-linked phosphocholine biosynthesis.
Classes: Macromolecule Modification